Organism: Mus musculus
Source: CORUM
Cell line: hippocampus
Purification: coimmunoprecipitation
Reference: PMID 27392515

Subunits (2):
- Grm5 (glutamate receptor, metabotropic 5): Metabotropic glutamate receptor 5
- Grm1 (glutamate receptor, metabotropic 1): Metabotropic glutamate receptor 1

Complex: mGluR1-mGluR5 complex
Synonyms: GRM1-GRM5
Functions: G-protein coupled glutamate receptor signaling pathway
